EC 3.4.24.B12: ADAMTS5 endopeptidase (BRENDA) (part 3 of 4)
Reaction: proteolytic degradation of proteins
IC50 in Homo sapiens: 0.00017 mM for (1R,2S)-1-[[(4'-chlorobiphenyl-4-yl)sulfonyl][2-(9H-purin-9-yl)ethyl]amino]-2-phenylcyclopropanecarboxylic acid [Shiozaki 2009a]; 0.00018 mM for (1R,2S)-1-[[(4'-chlorobiphenyl-4-yl)sulfonyl][2-(1H-1,2,4-triazol-1-yl)ethyl]amino]-2-phenylcyclopropanecarboxylic acid [Shiozaki 2009a]; 0.00018 mM for (1R,2S)-1-[[(4'-chlorobiphenyl-4-yl)sulfonyl][2-(2-oxo-1,3-oxazinan-3-yl)ethyl]amino]-2-phenylcyclopropanecarboxylate [Shiozaki 2009a]; 0.00019 mM for (1R,2S)-1-[[(4'-chlorobiphenyl-4-yl)sulfonyl][2-(4H-1,2,4-triazol-4-yl)ethyl]amino]-2-phenylcyclopropanecarboxylic acid [Shiozaki 2009a]; 0.0002 mM for (1R,2S)-1-([(4'-chlorobiphenyl-4-yl)sulfonyl][2-[5-(methoxycarbonyl)-1H-imidazol-1-yl]ethyl]amino)-2-phenylcyclopropanecarboxylic acid [Shiozaki 2009a]; 0.0002 mM for (1R,2S)-1-[[(4'-chlorobiphenyl-4-yl)sulfonyl][2-(1H-imidazol-1-yl)ethyl]amino]-2-phenylcyclopropanecarboxylic acid [Shiozaki 2009a]; 0.0002 mM for (1R,2S)-1-[[(4'-chlorobiphenyl-4-yl)sulfonyl][2-(2-oxopyrrolidin-1-yl)ethyl]amino]-2-phenylcyclopropanecarboxylic acid [Shiozaki 2009a]; 0.00021 mM for (1R,2S)-1-[[(4'-chlorobiphenyl-4-yl)sulfonyl][2-(2-oxopiperidin-1-yl)ethyl]amino]-2-phenylcyclopropanecarboxylic acid [Shiozaki 2009a]; 0.00022 mM for (1R,2S)-1-[[(4'-chlorobiphenyl-4-yl)sulfonyl][2-(2-oxo-1,3-oxazolidin-3-yl)ethyl]amino]-2-phenylcyclopropanecarboxylic acid [Shiozaki 2009a]; 0.00026 mM for (1R,2S)-1-[[(4'-chlorobiphenyl-4-yl)sulfonyl][2-(2H-1,2,3-triazol-2-yl)ethyl]amino]-2-phenylcyclopropanecarboxylate [Shiozaki 2009a]; 0.00027 mM for (1R,2S)-1-[[(4'-chlorobiphenyl-4-yl)sulfonyl][2-(1H-tetrazol-1-yl)ethyl]amino]-2-phenylcyclopropanecarboxylic acid [Shiozaki 2009a]; 0.00027 mM for (1R,2S)-1-[[(4'-chlorobiphenyl-4-yl)sulfonyl][2-(1H-1,2,3-triazol-1-yl)ethyl]amino]-2-phenylcyclopropanecarboxylate [Shiozaki 2009a]; 0.00029 mM for (1R,2S)-1-[[(4'-chlorobiphenyl-4-yl)sulfonyl](2-pyridin-3-ylethyl)amino]-2-phenylcyclopropanecarboxylate [Shiozaki 2009a]; 0.00075 mM for (1R,2S)-1-[[(4'-chlorobiphenyl-4-yl)sulfonyl](2-pyridin-4-ylethyl)amino]-2-phenylcyclopropanecarboxylic acid [Shiozaki 2009a]; 0.00078 mM for (1R,2S)-1-[[(4'-chlorobiphenyl-4-yl)sulfonyl][2-(3-methoxy-2-oxopyridin-1(2H)-yl)ethyl]amino]-2-phenylcyclopropanecarboxylate [Shiozaki 2009a]; 0.00082 mM for (1R,2S)-1-[[(4'-chlorobiphenyl-4-yl)sulfonyl](2-pyridin-2-ylethyl)amino]-2-phenylcyclopropanecarboxylic acid [Shiozaki 2009a]; 0.00088 mM for (1R,2S)-1-([[4-(4-chlorophenyl)-3,6-dihydropyridin-1(2H)-yl]sulfonyl][2-(2-oxopyrrolidin-1-yl)ethyl]amino)-2-phenylcyclopropanecarboxylic acid [Shiozaki 2009a]
IC50 in Homo sapiens: 0.0011 mM for (1R,2S)-1-([[6-(4-chlorophenyl)pyridin-3-yl]sulfonyl][2-(2-oxopyrrolidin-1-yl)ethyl]amino)-2-phenylcyclopropanecarboxylic acid [Shiozaki 2009a]; 0.002 mM for N-[(4'-chlorobiphenyl-4-yl)sulfonyl]-D-phenylalanine [Shiozaki 2009a]; 0.0045 mM for (1R,2S)-1-([[4'-(acetylamino)biphenyl-4-yl]sulfonyl][2-(2-oxopyrrolidin-1-yl)ethyl]amino)-2-phenylcyclopropanecarboxylic acid [Shiozaki 2009a]; 0.0066 mM for (1R,2S)-1-([[4'-(dimethylamino)biphenyl-4-yl]sulfonyl][2-(2-oxopyrrolidin-1-yl)ethyl]amino)-2-phenylcyclopropanecarboxylic acid [Shiozaki 2009a]; 0.008 mM for N-[(4'-chlorobiphenyl-4-yl)sulfonyl]-N-methyl-D-phenylalanine [Shiozaki 2009a]; 0.0000074 mM for (1S,2R,3R)-1-([[5-(4-chloro-1H-pyrazol-1-yl)thiophen-2-yl]sulfonyl]amino)-2-methyl-3-phenylcyclopropanecarboxylate (pH and temperature not specified in the publication) [Shiozaki 2009b]; 0.00001 mM for (1S,2R)-1-([[5-(4-chlorophenyl)thiophen-2-yl]sulfonyl]amino)-2-methyl-2-phenylcyclopropanecarboxylate (pH and temperature not specified in the publication) [Shiozaki 2009b]; 0.000021 mM for (1S,2R,3R)-1-([[5-(4-chlorophenyl)thiophen-2-yl]sulfonyl]amino)-2-methyl-3-phenylcyclopropanecarboxylate (pH and temperature not specified in the publication) [Shiozaki 2009b]; 0.000032 mM for (1S,2R)-1-([[5-(4-chloro-1H-pyrazol-1-yl)thiophen-2-yl]sulfonyl]amino)-2-methyl-2-phenylcyclopropanecarboxylate (pH and temperature not specified in the publication) [Shiozaki 2009b]; 0.00006 mM for (1S,2R)-1-([[5-(4-chlorophenyl)thiophen-2-yl]sulfonyl]amino)-2-phenylcyclopropanecarboxylate (pH and temperature not specified in the publication) [Shiozaki 2009b]; 0.000073 mM for (1R,2S)-1-([(4'-chlorobiphenyl-4-yl)sulfonyl][2-[4-(methoxycarbonyl)-1H-imidazol-1-yl]ethyl]amino)-2-phenylcyclopropanecarboxylate (pH and temperature not specified in the publication) [Shiozaki 2009b]; 0.00008 mM for (1S,2R)-1-([[5-(4-chloro-1H-pyrazol-1-yl)thiophen-2-yl]sulfonyl]amino)-2-phenylcyclopropanecarboxylate (pH and temperature not specified in the publication) [Shiozaki 2009b]; 0.000084 mM for (1S,2R)-1-[[(4'-chlorobiphenyl-4-yl)sulfonyl]amino]-2-phenylcyclopropanecarboxylate (pH and temperature not specified in the publication) [Shiozaki 2009b]; 0.000094 mM for (1S,2R)-1-([[5-(3-chlorophenyl)thiophen-2-yl]sulfonyl]amino)-2-phenylcyclopropanecarboxylate (pH and temperature not specified in the publication) [Shiozaki 2009b]; 0.0001 mM for (1S,2R)-1-([[5-(5-chloropyridin-2-yl)thiophen-2-yl]sulfonyl]amino)-2-phenylcyclopropanecarboxylate (pH and temperature not specified in the publication) [Shiozaki 2009b]
IC50 in Homo sapiens: 0.00012 mM for (1S,2S,3R)-1-([[5-(4-chlorophenyl)thiophen-2-yl]sulfonyl]amino)-2-methyl-3-phenylcyclopropanecarboxylate (pH and temperature not specified in the publication) [Shiozaki 2009b]; 0.00021 mM for (1S,2R)-1-([(4'-chlorobiphenyl-4-yl)sulfonyl][2-[4-(methoxycarbonyl)-1H-imidazol-1-yl]ethyl]amino)-2-phenylcyclopropanecarboxylate (pH and temperature not specified in the publication) [Shiozaki 2009b]; 0.00036 mM for (1S,2R)-1-([[5-(4-chloro-1H-pyrazol-1-yl)thiophen-2-yl]sulfonyl]amino)-2-cyclohexylcyclopropanecarboxylate (pH and temperature not specified in the publication) [Shiozaki 2009b]; 0.00077 mM for (1S,2R)-1-([[5-(4-chloro-1H-pyrazol-1-yl)thiophen-2-yl]sulfonyl]amino)-2-(propan-2-yl)cyclopropanecarboxylate (pH and temperature not specified in the publication) [Shiozaki 2009b]; 0.0008 mM for (1R,2R,3S)-1-([[5-(4-chloro-1H-pyrazol-1-yl)thiophen-2-yl]sulfonyl]amino)-2,3-dimethylcyclopropanecarboxylate (pH and temperature not specified in the publication) [Shiozaki 2009b]; for 2-[4-(benzyloxy)phenyl]-N-hydroxy-3-oxoisoindoline-4-carboxamide (IC25-value: 0.0025 mM, 37°C, pH and temperature not specified in the publication, plateau inhibition at about 50%) [Cappelli 2010]; for 2-[4-(benzyloxy)phenyl]-3-oxoisoindoline-4-carboxylic acid (IC25-value: 0.0075 mM, 37°C, pH and temperature not specified in the publication, plateau inhibition at about 50%) [Cappelli 2010]; 0.0000014 mM for (2R,5R)-1-([4-[(2,4-dichlorobenzyl)oxy]phenyl]sulfonyl)-N,5-dihydroxy-3,3-dimethylpiperidine-2-carboxamide (37°C, pH and temperature not specified in the publication) [Cappelli 2010]; 0.00095 mM for 2-[4-(benzyloxy)phenyl]-2,3-dihydro-N-hydroxy-1-oxo-1Hpyrrolo[3,4-c]quinoline-4-carboxamide (37°C, pH and temperature not specified in the publication) [Cappelli 2010]; 0.0011 mM for N2-(biphenyl-4-ylcarbonyl)-N-(2-phenylpropan-2-yl)-L-alpha-glutamine (37°C, pH and temperature not specified in the publication) [Cappelli 2010]; 0.012 mM for 2-[4-(benzyloxy)phenyl]-2,3-dihydro-1-oxo-1H-pyrrolo[3,4-c]quinoline-4-carboxylate (37°C, pH and temperature not specified in the publication) [Cappelli 2010]; 0.000017 mM for (3R)-N2-(cyclopropylmethyl)-N1-hydroxy-3-(3-hydroxybenzyl)-N4-[(1S,2R)-2-hydroxy-2,3-dihydro-1H-inden-1-yl]-L-aspartamide (pH 7.5, 37°C) [Tortorella 2009]; 0.000093 mM for (2R)-N4-hydroxy-2-(3-hydroxybenzyl)-N1-[(1S,2R)-2-hydroxy-2,3-dihydro-1H-inden-1-yl]butanediamide (pH 7.5, 37°C) [Tortorella 2009]; 0.000106 mM for marimastat (pH 7.5, 37°C) [Tortorella 2009]
IC50 in Homo sapiens: 0.0707 mM for doxycycline (pH and temperature not specified in the publication) [Steinmeyer 2010]; 0.111 mM for minocycline (pH and temperature not specified in the publication) [Steinmeyer 2010]; 0.899 mM for tetracycline (pH and temperature not specified in the publication) [Steinmeyer 2010]; 0.000129 mM for (2R)-2-[4-(1,3-benzodioxol-5-yl)benzyl]-N4-hydroxy-N1-[(1S,2R)-2-hydroxy-2,3-dihydro-1H-inden-1-yl]butanediamide (pH and temperature not specified in the publication) [Shieh 2011]; 0.129 mM for N-hydroxy-4-(4-(4-(trifluoromethyl)-phenoxy)phenylsulfonyl)-tetrahydro-2H-pyran-4-carboxamide (pH and temperature not specified in the publication) [Shieh 2011]; 0.00023 mM for 3-[2-[(Z)-(4-oxo-1,3-thiazolidin-2-ylidene)methyl]-4-(pyridin-2-yl)-1,3-thiazol-5-yl]propanoic acid (pH not specified in the publication, temperature not specified in the publication) [Atobe 2013]; 0.00042 mM for 1-benzyl-4-((4-(4-chlorophenoxy) phenyl)-sulfonyl)-N-hydroxypiperidine-4-carboxamide (pH not specified in the publication, temperature not specified in the publication) [Atobe 2013]; 0.023 mM for 3-[2-[(Z)-(4-oxo-1,3-thiazolidin-2-ylidene)methyl]-4-(pyridin-2-yl)-1,3-thiazol-5-yl]propanoic acid (pH not specified in the publication, temperature not specified in the publication) [Atobe 2013]; 0.00017 mM for (E)-2-((1H-benzo[d]imidazol-2-yl)methylene)-5-propylthiazolidin-4-one (pH 7.5, 37°C) [Sogame 2014]; 0.021 mM for (E)-2-((1H-benzo[d]imidazol-2-yl)methylene)-5-propylthiazolidin-4-one (pH 7.5, 37°C) [Sogame 2014]; 0.000004 mM for N-[[(4S)-4-(1-methylimidazol-2-yl)-2,5-dioxo-imidazolidin-4-yl]methyl]-5-(trifluoromethyl)benzofuran-2-carboxamide (pH 7.5, 22°C) [Durham 2014]; 0.000035 mM for N-[[(4S)-4-(1-methylimidazol-2-yl)-2,5-dioxo-imidazolidin-4-yl]methyl]-5-(trifluoromethyl)benzofuran-2-carboxamide (pH 7.5, 22°C, presence of 50% rat plasma) [Durham 2014]
Specific activity in Homo sapiens: 1200 µmol/min/mg (partially purified recombinant enzyme) [Vankemmelbeke 2003]
Function in Homo sapiens: physiological function (both long and short forms of the procollagen C-proteinase enhancers netrin-like (PCPE-1 NTR) domain show no inhibition, at micromolar concentrations, of several members of the metzincin superfamily, including matrix metalloproteinase-2, bone morphogenetic protein-1, and different ADAMTS-2, ADAMTS-4 or ADAMTS-5) [Willems 2010]; physiological function (key metalloprotease mediating cartilage destruction in arthritis) [Longpre 2009]; physiological function (aggrecan cleavage by a disintegrin and metalloproteinase with a thrombospondin type 1 motif, member 5 (ADAMTS-5) is crucial for the breakdown of cartilage matrix during osteoarthritis, a degenerative joint disease that leads to the progressive destruction of articular structures) [Echtermeyer 2009]; malfunction (ADAMTS-5 knockout mice express no major phenotypical abnormalities, but show a significant reduction in the severity of surgically induced osteoarthritis in the ADAMTS-5 in contrast to the ADAMTS-4 knockout groups) [Verma 2011]; physiological function (ADAMTS-5 contributes to the structural damage of cartilage that characterizes human osteoarthritis) [Verma 2011]; physiological function (overexpression of full-length ADAMTS5 suppresses B16 melanoma growth in mice. The reduced tumor growth is correlated with diminished tumor angiogenesis, together with reduced tumor cell proliferation and increased tumor cell apoptosis. Catalytically active ADAMTS5 proteolytic fragment also suppresses angiogenesis in vitro. The catalytic activity of ADAMTS5 is dispensable for its anti-tumorigenic function. ADAMTS5 inhibits B16 tumorigenesis through its TSR1 by suppressing tumor angiogenesis) [Kumar 2012]; malfunction (insufficiency of enzyme expression in Sertoli cells may have an important role in the etiology of male infertility) [Aydos 2019]
Expression in Homo sapiens: up-regulated (interleukin-1beta+OSM and tumor necrosis factor alpha+ OSM treatments induces a 17fold and 13fold increase in ADAMTS5 gene expression. Relatively little modulation in ADAMTS5 expression is observed in the presence of interleukin-1beta, tumor necrosis factor alpha or OSM alone) [Durigova 2011a]; ADAMTS-5 expression is not regulated by interleukin-1 and tumor necrosis factor-alpha [Verma 2011]; down-regulated (the enzyme is expressed 2.1fold less in Sertoli cells of individuals with nonobstructive azoospermia than those of control individuals with obstructive azoospermia) [Aydos 2019]
Localisation in Homo sapiens: extracellular [Vankemmelbeke 2001, Vankemmelbeke 2003, Hamel 2008]; cell surface [Fosang 2008, Hamel 2008]
Source tissue in Homo sapiens: cartilage [Vankemmelbeke 2001, Bondeson 2008, Fosang 2008, Gendron 2007]; synovium (arthritic) [Vankemmelbeke 2001]; cartilage (osteoarthritic, protein and mRNA) [Malfait 2002]; brain [Nakada 2005, Miguel 2005]; glioblastoma cell [Nakada 2005]; glioblastoma cell line (U343, U373, U138 and U118) [Held-Feindt 2005]; articular cartilage [Song 2007]; chondrocyte [Song 2007, Bondeson 2008, Fosang 2008]; mesenchymal stem cell [Fosang 2008]; synovial fibroblast [Fosang 2008]; SW-1353 cell [Gendron 2007]; placenta [Shieh 2008]; annulus fibrosus disci intervertebralis [Pockert 2009]; intervertebral disc [Pockert 2009]; nucleus pulposus [Pockert 2009]; chondrocyte (humans with osteoarthritis) [Takizawa 2008]; head and neck squamous cell carcinoma cell line (primary tumor) [Demircan 2009]; lymph node (metastatic lymph node) [Demircan 2009]; laryngeal squamous cell carcinoma cell (ADAMTS-5 is the main aggrecanase in laryngeal squamous cell carcinoma) [Filou 2013]; larynx (ADAMTS-4, EC 3.4.24.82, is the highest expressed aggrecanase in normal larynx) [Filou 2013]; commercial preparation [Wang 2014]; semen [Aydos 2019]; Sertoli cell [Aydos 2019]
Post-translational modification in Homo sapiens: proteolytic modification (cleavage by furin) [Vankemmelbeke 2001]; proteolytic modification (recombinant enzyme is also processed in insect cells) [Vankemmelbeke 2003]; glycoprotein (several glycosylation sites) [Malfait 2002]; glycoprotein [Held-Feindt 2005]; proteolytic modification (synthesized as a zymogen, proADAMTS5. The propeptide excision mechanism is a major regulatory step. proADAMTS5 is processed by proprotein convertases, specifically furin and PC7, but not PC6B. proADAMTS5 processing occurs after Arg261. Cleaved ADAMTS5 propeptide and mature ADAMTS5 are found exclusively in the conditioned medium. Extracellular ADAMTS5 processing is supported by activation of proADAMTS5 added exogenously to HEK-293 cells stably expressing furin) [Longpre 2009]
Variants in Homo sapiens: E411Q (full length ADAMTS-5 active site mutant generated by point mutation) [Zeng 2006]; E411A (active site mutant, presents similar tumor suppression activity as wild-type enzyme) [Kumar 2012]
Subunits in Homo sapiens: x * 64000, C-terminally processed recombinant mature enzyme, SDS-PAGE [Vankemmelbeke 2003]; x * 70000, SDS-PAGE [Malfait 2002]; a 30 kDa C-terminal truncated form, epitope mapping [Malfait 2002]; x * 75000, SDS-PAGE [Aydos 2019]
Molecular weight in Homo sapiens: 64000 Da (x * 64000, C-terminally processed recombinant mature enzyme, SDS-PAGE) [Vankemmelbeke 2003]; 70000 Da (x * 70000, SDS-PAGE) [Malfait 2002]; 74000 Da (SDS-PAGE) [Nakada 2005]; 45000 Da (SDS-PAGE, C-terminally truncated isoform of ADAMTS-5) [Zeng 2006]; 60000 Da (SDS-PAGE, C-terminally truncated isoform of ADAMTS-5) [Zeng 2006]; 73000 Da (SDS-PAGE, deglycosylated full length recombinant human ADAMTS-5) [Zeng 2006]; 85000 Da (SDS-PAGE, full length recombinant human ADAMTS-5) [Zeng 2006]; 75000 Da (SDS-PAGE, glycosylated active form of ADAMTS-5) [Held-Feindt 2005]; 105000 Da (SDS-PAGE, pro-form of ADAMTS-5) [Held-Feindt 2005]; 74000 Da (predicted from amino acid sequence) [Fushimi 2008]; 81000 Da (recombinant enzyme, SDS-PAGE) [Fushimi 2008]
pH optimum in Homo sapiens: 7.5 (assay at) [Vankemmelbeke 2003, Kashiwagi 2001, Malfait 2002, Willems 2010, Tortorella 2009, Troeberg 2009]; 7-9.5 [Gendron 2007, Verma 2011]; 8 (assay at) [Pockert 2009]
Temperature optimum in Homo sapiens: 37 °C (assay at) [Vankemmelbeke 2001, Vankemmelbeke 2003, Kashiwagi 2001, Malfait 2002, Hamel 2008, Takizawa 2008, Willems 2010, Lim 2010, Tortorella 2009, Troeberg 2009]
Crystal structure in Homo sapiens: vapour diffusion method with 25% (v/v) polyethylene glycol 3350, 200 mM ammonium acetate, 100 mM Tris, pH 8.5 [Shieh 2008]; in complex with batimastat, vapour diffusion method at 18°C using 10% PEG 8K, 0.2 M ammonium sulfate, and 0.1M MES (pH 6.5) as a precipitate [Mosyak 2008]; sitting drop method, crystal structure of the catalytic domain of ADAMTS-5 in complex with marimastat, (2R)-N4-hydroxy-2-(3-hydroxybenzyl)-N1-[(1S,2R)-2-hydroxy-2,3-dihydro-1H-inden-1-yl]butanediamide or (3R)-N2-(cyclopropylmethyl)-N1-hydroxy-3-(3-hydroxybenzyl)-N4-[(1S,2R)-2-hydroxy-2,3-dihydro-1H-inden-1-yl]-L-aspartamide [Tortorella 2009]; ADAMTS-5 catalytic domain in complex with inhibitor, vapor diffusion method, using 30% (w/v) PEG 3350 and 0.1 M Tris pH 8.5, at 22°C [Shieh 2011]; molecular dynamics simulations and multiway explorative data analysis on ADAMTS4 complexed with Marimastat and two cis-1(S)2(R)-amino-2-indanol ligands, and comparison with proteases MMP13, ADAMTS5. Determinant characteristics for ligand binding and selectivity among the three enzymes are to be found in the different protein conformation flexibility [Filomia 2012]
Cloning in Homo sapiens: expression of FLAG-tagged enzyme in Spodoptera frugiperda Sf9 cells via baculovirus infection, secretion of recombinant protein to the medium [Vankemmelbeke 2001]; correction of point mutations G577S and Q579R by overlap extension PCR, subcloning from FLAG-tagged construct in the baculovirus, cloning and expression of His-FLAG-tagged wild-type enzyme and mutants in insect cells via baculovirus infection [Vankemmelbeke 2003]; expression in Drosophila S2 cells [Kashiwagi 2001]; expressed in CHO/A2 cells [Zeng 2006]; expressed in Drosophila SF9 cells [Tortorella 2004]; the first thrombospondin type 1 repeat is expressed in Escherichia coli strain BL21DE3 [Sharghi-Namini 2008]; expressed in HTB-94 human chondrosarcoma cell line [Fosang 2008]; expressed in HEK-293-EBNA cells [Gendron 2007, Fushimi 2008]; expressed in Escherichia coli MON208 cells [Shieh 2008]; expressed in CHO cells [Mosyak 2008]; expression in neurons from cerebral cortex from Rattus norvegicus [Hamel 2008]; expression of a recombinant interglobular domain of human aggrecan, residues 330YTGED to HLPGG458 tagged with glutathione S-transferase and FLAG, in Escherichia coli [Troeberg 2008]; recombinantly expressed [Willems 2010]; expressed in Sf9 cells [Tortorella 2009]; the catalytic domain of ADAMTS-5 comprising amino acids S263 to I480 preceded by a Met-Ala sequence and incorporating the single point mutation L282K is expressed in Escherichia coli [Shieh 2011]; transfection of B16F1/B16F10 mouse melanoma cells [Kumar 2012]
Purification in Homo sapiens: recombinant FLAG-tagged from insect Sf9 cells [Vankemmelbeke 2001]; partially, recombinant His-tagged enzyme from insect cells, 185fold [Vankemmelbeke 2003]; cation exchange chromatography and anion exchange chromatography [Zeng 2006]; immunoprecipitation [Held-Feindt 2005]; Ni-NTA affinity chromatography [Sharghi-Namini 2008]; M2-agarose column chromatography, Macro-Prep S resin column chromatography, and Sephacryl S-200 gel filtration [Gendron 2007]; Sephacryl S-200 HR gel filtration [Shieh 2008]; anti-FLAG M2-agarose column chromatography, Macro-Prep 25 S resin chromatography, and [Fushimi 2008]; Strep-Tactin affinity chromatography and Superdex-200 gel filtration [Mosyak 2008]; gel filtration [Shieh 2011]
Renaturation in Homo sapiens: in 50 mM HEPES, pH 8.0, 2 mM oxidized glutathione, 50 mM arginine, 10 mM CaCl2, 0.2 mM ZnCl2, and 1% protease inhibitors, at room temperature [Shieh 2008]
Application in Homo sapiens: medicine (potential target for treatment of osteoarthritis) [Malfait 2002]; medicine (the first thrombospondin type 1 repeat domain of ADAMTS5, unlike the second, has anti-angiogenic activities, ADAMTS5 is therefore an anti-angiogenic peptide and may serve as a prototype for future development into anti-cancer drugs) [Sharghi-Namini 2008]; medicine (therapeutic target in osteoarthritis) [Bondeson 2008]; neurite extension mediated by the MAP kinase pathway, increased number of primary and secondary neurites [Hamel 2008]; medicine (design and development for potent and selective inhibitors of ADAMTS-4 and ADAMTS-5, which may be required for chronic osteoarthritis therapy) [Tortorella 2009]; medicine (ADAMTS5 is a biomarker for prediction of response to Infliximab in patients with rheumatoid arthritis) [Tsuzaka 2010]; medicine (overexpression of full-length ADAMTS5 suppresses B16 melanoma growth in mice. The reduced tumor growth is correlated with diminished tumor angiogenesis, together with reduced tumor cell proliferation and increased tumor cell apoptosis) [Kumar 2012]; medicine (ADAMTS-5 is the main aggrecanase in laryngeal squamous cell carcinoma presenting a stage-related increase up to stage III (8fold higher expression compared to normal), and thereafter decreased in stage IV. ADAMTS-5 is highly expressed by carcinoma cells. Within the cancerous and their corresponding macroscopically normal laryngeal tissues, an altered distribution and organization of multiple molecular forms (latent, activated and fragmented forms) of the enzymes is found) [Filou 2013]; medicine (the enzyme is a diagnostic marker in azoospermia) [Aydos 2019]
Names used in Homo sapiens: a disintegrin and metalloproteinase with thrombospondin motifs 5 [Boeckmann 2003, Bursavich 2007, Gilbert 2007, Mosyak 2008, Aydos 2019]; ADAM-TS 5 [Boeckmann 2003]; ADAM-TS11 [Boeckmann 2003]; ADAM-TS5 [Boeckmann 2003, Kashiwagi 2001, Malfait 2002]; ADMP-2 [Boeckmann 2003]; aggrecanase-2 [Boeckmann 2003, Vankemmelbeke 2001, Kashiwagi 2001, Malfait 2002, Zeng 2006, Held-Feindt 2005, Sharghi-Namini 2008, Bursavich 2007, Gilbert 2007, Bondeson 2008, Fosang 2008, Shieh 2008, Fushimi 2008, Mosyak 2008, Gilbert 2008, Shiozaki 2009a, Shiozaki 2009b, Cappelli 2010, Longpre 2009, Tortorella 2009, Verma 2011, Shieh 2011]; M12.225 (Merops-ID) [Boeckmann 2003, Vankemmelbeke 2001, Vankemmelbeke 2003, Kashiwagi 2001, Malfait 2002]; ADAMTS-5 [Vankemmelbeke 2001, Miguel 2005, Tortorella 2004, Song 2007, Bursavich 2007, Gilbert 2007, Fosang 2008, Gendron 2007, Shieh 2008, Fushimi 2008, Gilbert 2008, Shiozaki 2009a, Pockert 2009, Miwa 2009, Willems 2010, Shiozaki 2009b, Cappelli 2010, Tortorella 2009, Troeberg 2009, Verma 2011, Shieh 2011]; ADAMTS5 [Vankemmelbeke 2003, Sharghi-Namini 2008, Bondeson 2008, Mosyak 2008, Hamel 2008, Takizawa 2008, Demircan 2009, Longpre 2009, Steinmeyer 2010, Tsuzaka 2010, Durigova 2011a, Durigova 2011b, Aydos 2019]; ADAMTS-5 (a disintegrin and metalloproteinase with thrombospondin motifs-5) [Nakada 2005, Zeng 2006]; ADAMTS-5(p45) (C-terminally truncated isoform of ADAMTS-5) [Zeng 2006]; ADAMTS-5(p60) (C-terminally truncated isoform of ADAMTS-5) [Zeng 2006]; ADAMTS-5(p85) (full length recombinant human ADAMTS-5) [Zeng 2006]; ADAMTS5 (disintegrin and metalloproteinase with thrombospondin motifs 5) [Held-Feindt 2005]; aggrecanase 2 [Tortorella 2004, Song 2007, Gendron 2007]; a disintegrin and metalloprotease with thrombospondin motifs 5 [Sharghi-Namini 2008]; a disintegrin and metalloproteinase with thrombospondin motifs-5 [Fosang 2008, Shieh 2008, Shieh 2011]; adamalysin with thrombospondin type 1 motifs-5 [Gendron 2007]; a disintegrin and metalloproteinase with thrombospondin type 1 motifs-5 [Fushimi 2008]; ADAMTS-5-2 (ADAMTS-5 which lacks the C-terminal cysteine-rich spacer and thrombospondin domains) [Lim 2010]; ADAMTS-11 [Verma 2011]

References:
[Boeckmann 2003] Boeckmann, B.; Bairoch, A.; Apweiler, R.; Blatter, M.C.; Estreicher, A.; Gasteiger, E.; Martin M.J.; Michoud, K.; O'Donovan, C.; Phan, I.; Pilbout, S.; Schneider, M. The SWISS-PROT protein knowledgebase and its supplement TrEMBL (2003), Nucleic Acids Res., 31, 365-370.
[Vankemmelbeke 2001] Vankemmelbeke, M.N.; Holen, I.; Wilson, A.G.; Ilic, M.Z.; Handley, C.J.; Kelner, G.S.; Clark, M.; Liu, C.; Maki, R.A.; Burnett, D.; Buttle, D.J. Expression and activity of ADAMTS-5 in synovium (2001), Eur. J. Biochem., 268, 1259-1268.
[Vankemmelbeke 2003] Vankemmelbeke, M.N.; Jones, G.C.; Fowles, C.; Ilic, M.Z.; Handley, C.J.; Day, A.J.; Knight, C.G.; Mort, J.S.; Buttle, D.J. Selective inhibition of ADAMTS-1, -4 and -5 by catechin gallate esters (2003), Eur. J. Biochem., 270, 2394-2403.
[Kashiwagi 2001] Kashiwagi, M.; Tortorella, M.; Nagase, H.; Brew, K. TIMP-3 is a potent inhibitor of aggrecanase 1 (ADAM-TS4) and aggrecanase 2 (ADAM-TS5) (2001), J. Biol. Chem., 276, 12501-12504.
[Malfait 2002] Malfait, A.M.; Liu, R.Q.; Ijiri, K.; Komiya, S.; Tortorella, M.D. Inhibition of ADAM-TS4 and ADAM-TS5 prevents aggrecan degradation in osteoarthritic cartilage (2002), J. Biol. Chem., 277, 22201-22208.
[Nakada 2005] Nakada, M.; Miyamori, H.; Kita, D.; Takahashi, T.; Yamashita, J.; Sato, H.; Miura, R.; Yamaguchi, Y.; Okada, Y. Human glioblastomas overexpress ADAMTS-5 that degrades brevican (2005), Acta Neuropathol., 110, 239-246.
[Zeng 2006] Zeng, W.; Corcoran, C.; Collins-Racie, L.A.; LaVallie, E.R.; Morris, E.A.; Flannery, C.R. Glycosaminoglycan-binding properties and aggrecanase activities of truncated ADAMTSs: Comparative analyses with ADAMTS-5, -9, -16 and -18 (2006), Biochim. Biophys. Acta, 1760, 517-524.
[Miguel 2005] Miguel, R.F.; Pollak, A.; Lubec, G. Metalloproteinase ADAMTS-1 but not ADAMTS-5 is manifold overexpressed in neurodegenerative disorders as Down syndrome, Alzheimers and Picks disease (2005), Brain Res. Mol. Brain Res., 133, 1-5.
[Held-Feindt 2005] Held-Feindt, J.; Paredes, E.B.; Bloemer, U.; Seidenbecher, C.; Stark, A.M.; Mehdorn, H.M.; Mentlein, R. Matrix-degrading proteases ADAMTS4 and ADAMTS5 (disintegrins and metalloproteinases with thrombospondin motifs 4 and 5) are expressed in human glioblastomas (2005), Int. J. Cancer, 118, 55-61.
[Tortorella 2004] Tortorella, M.D.; Arner, E.C.; Hills, R.; Easton, A.; Korte-Sarfaty, J.; Fok, K.; Wittwer, A.J.; Liu, R.Q.; Malfait, A.M. Alpha2-macroglobulin is a novel substrate for ADAMTS-4 and ADAMTS-5 and represents an endogenous inhibitor of these enzymes (2004), J. Biol. Chem., 279, 17554-17561.
[Song 2007] Song, R.H.; Tortorella, M.D.; Malfait, A.M.; Alston, J.T.; Yang, Z.; Arner, E.C.; Griggs, D.W. Aggrecan degradation in human articular cartilage explants is mediated by both ADAMTS-4 and ADAMTS-5 (2007), Arthritis Rheum., 56, 575-585.
[Sharghi-Namini 2008] Sharghi-Namini, S.; Fan, H.; Sulochana, K.N.; Potturi, P.; Xiang, W.; Chong, Y.S.; Wang, Z.; Yang, H.; Ge, R. The first but not the second thrombospondin type 1 repeat of ADAMTS5 functions as an angiogenesis inhibitor (2008), Biochem. Biophys. Res. Commun., 371, 215-219.
[Bursavich 2007] Bursavich, M.G.; Gilbert, A.M.; Lombardi, S.; Georgiadis, K.E.; Reifenberg, E.; Flannery, C.R.; Morris, E.A. Synthesis and evaluation of aryl thioxothiazolidinone inhibitors of ADAMTS-5 (Aggrecanase-2) (2007), Bioorg. Med. Chem. Lett., 17, 1185-1188.
[Gilbert 2007] Gilbert, A.M.; Bursavich, M.G.; Lombardi, S.; Georgiadis, K.E.; Reifenberg, E.; Flannery, C.R.; Morris, E.A. 5-((1H-pyrazol-4-yl)methylene)-2-thioxothiazolidin-4-one inhibitors of ADAMTS-5 (2007), Bioorg. Med. Chem. Lett., 17, 1189-1192.
[Bondeson 2008] Bondeson, J.; Wainwright, S.; Hughes, C.; Caterson, B. The regulation of the ADAMTS4 and ADAMTS5 aggrecanases in osteoarthritis: a review (2008), Clin. Exp. Rheumatol., 26, 139-145.
[Fosang 2008] Fosang, A.J.; Rogerson, F.M.; East, C.J.; Stanton, H. ADAMTS-5: the story so far (2008), Eur. Cell Mater., 15, 11-26.
[Gendron 2007] Gendron, C.; Kashiwagi, M.; Lim, N.H.; Enghild, J.J.; Thogersen, I.B.; Hughes, C.; Caterson, B.; Nagase, H. Proteolytic activities of human ADAMTS-5: comparative studies with ADAMTS-4 (2007), J. Biol. Chem., 282, 18294-18306.
[Shieh 2008] Shieh, H.S.; Mathis, K.J.; Williams, J.M.; Hills, R.L.; Wiese, J.F.; Benson, T.E.; Kiefer, J.R.; Marino, M.H.; Carroll, J.N.; Leone, J.W.; Malfait, A.M.; Arner, E.C.; Tortorella, M.D.; Tomasselli, A. High resolution crystal structure of the catalytic domain of ADAMTS-5 (aggrecanase-2) (2008), J. Biol. Chem., 283, 1501-1507.
[Fushimi 2008] Fushimi, K.; Troeberg, L.; Nakamura, H.; Lim, N.H.; Nagase, H. Functional differences of the catalytic and non-catalytic domains in human ADAMTS-4 and ADAMTS-5 in aggrecanolytic activity (2008), J. Biol. Chem., 283, 6706-6716.
[Mosyak 2008] Mosyak, L.; Georgiadis, K.; Shane, T.; Svenson, K.; Hebert, T.; McDonagh, T.; Mackie, S.; Olland, S.; Lin, L.; Zhong, X.; Kriz, R.; Reifenberg, E.L.; Collins-Racie, L.A.; Corcoran, C.; Freeman, B.; Zollner, R.; Marvell, T.; Vera, M.; Sum, P.E.; Lavallie, E.R.; Stahl, M.; Somers, W. Crystal structures of the two major aggrecan degrading enzymes, ADAMTS4 and ADAMTS5 (2008), Protein Sci., 17, 16-21.
[Gilbert 2008] Gilbert, A.M.; Bursavich, M.G.; Lombardi, S.; Georgiadis, K.E.; Reifenberg, E.; Flannery, C.R.; Morris, E.A. N-((8-hydroxy-5-substituted-quinolin-7-yl)(phenyl)methyl)-2-phenyloxy/amino-acetamide inhibitors of ADAMTS-5 (Aggrecanase-2) (2008), Bioorg. Med. Chem. Lett., 18, 6454-6457.
[Shiozaki 2009a] Shiozaki, M.; Maeda, K.; Miura, T.; Ogoshi, Y.; Haas, J.; Fryer, A.M.; Laird, E.R.; Littmann, N.M.; Andrews, S.W.; Josey, J.A.; Mimura, T.; Shinozaki, Y.; Yoshiuchi, H.; Inaba, T. Novel N-substituted 2-phenyl-1-sulfonylamino-cyclopropane carboxylates as selective ADAMTS-5 (aggrecanase-2) inhibitors (2009), Bioorg. Med. Chem. Lett., 19, 1575-1580.
[Pockert 2009] Pockert, A.J.; Richardson, S.M.; Le Maitre, C.L.; Lyon, M.; Deakin, J.A.; Buttle, D.J.; Freemont, A.J.; Hoyland, J.A. Modified expression of the ADAMTS enzymes and tissue inhibitor of metalloproteinases 3 during human intervertebral disc degeneration (2009), Arthritis Rheum., 60, 482-491.
[Miwa 2009] Miwa, H.E.; Gerken, T.A.; Huynh, T.D.; Duesler, L.R.; Cotter, M.; Hering, T.M. Conserved sequence in the aggrecan interglobular domain modulates cleavage by ADAMTS-4 and ADAMTS-5 (2009), Biochim. Biophys. Acta, 1790, 161-172.
[Hamel 2008] Hamel, M.G.; Ajmo, J.M.; Leonardo, C.C.; Zuo, F.; Sandy, J.D.; Gottschall, P.E. Multimodal signaling by the ADAMTSs (a disintegrin and metalloproteinase with thrombospondin motifs) promotes neurite extension (2008), Exp. Neurol., 210, 428-440.
[Troeberg 2008] Troeberg, L.; Fushimi, K.; Khokha, R.; Emonard, H.; Ghosh, P.; Nagase, H. Calcium pentosan polysulfate is a multifaceted exosite inhibitor of aggrecanases (2008), FASEB J., 22, 3515-3524.
[Takizawa 2008] Takizawa, M.; Yatabe, T.; Okada, A.; Chijiiwa, M.; Mochizuki, S.; Ghosh, P.; Okada, Y. Calcium pentosan polysulfate directly inhibits enzymatic activity of ADAMTS4 (aggrecanase-1) in osteoarthritic chondrocytes (2008), FEBS Lett., 582, 2945-2949.
[Demircan 2009] Demircan, K.; Gunduz, E.; Gunduz, M.; Beder, L.B.; Hirohata, S.; Nagatsuka, H.; Cengiz, B.; Cilek, M.Z.; Yamanaka, N.; Shimizu, K.; Ninomiya, Y. Increased mRNA expression of ADAMTS metalloproteinases in metastatic foci of head and neck cancer (2009), Head Neck, 10, 793-801.
[Willems 2010] Willems, S.H.; Tape, C.J.; Stanley, P.L.; Taylor, N.A.; Mills, I.G.; Neal, D.E.; McCafferty, J.; Murphy, G. Thiol isomerases negatively regulate the cellular shedding activity of ADAM17 (2010), Biochem. J., 428, 439-450.
[Lim 2010] Lim, N.H.; Kashiwagi, M.; Visse, R.; Jones, J.; Enghild, J.J.; Brew, K.; Nagase, H. Reactive-site mutants of N-TIMP-3 that selectively inhibit ADAMTS-4 and ADAMTS-5: biological and structural implications (2010), Biochem. J., 431, 113-122.
[Shiozaki 2009b] Shiozaki, M.; Imai, H.; Maeda, K.; Miura, T.; Yasue, K.; Suma, A.; Yokota, M.; Ogoshi, Y.; Haas, J.; Fryer, A.M.; Laird, E.R.; Littmann, N.M.; Andrews, S.W.; Josey, J.A.; Mimura, T.; Shinozaki, Y.; Yoshiuchi, H.; Inaba, T. Synthesis and SAR of 2-phenyl-1-sulfonylaminocyclopropane carboxylates as ADAMTS-5 (aggrecanase-2) inhibitors (2009), Bioorg. Med. Chem. Lett., 19, 6213-6217.
[Cappelli 2010] Cappelli, A.; Nannicini, C.; Valenti, S.; Giuliani, G.; Anzini, M.; Mennuni, L.; Giordani, A.; Caselli, G.; Stasi, L.P.; Makovec, F.; Giorgi, G.; Vomero, S. Design, synthesis, and preliminary biological evaluation of pyrrolo[3,4-c]quinolin-1-one and oxoisoindoline derivatives as aggrecanase inhibitors (2010), ChemMedChem, 5, 739-748.
[Longpre 2009] Longpre, J.; McCulloch, D.; Koo, B.; Alexander, J.; Apte, S.; Leduc, R. Characterization of proADAMTS5 processing by proprotein convertases (2009), Int. J. Biochem. Cell Biol., 41, 1116-1126.
[Tortorella 2009] Tortorella, M.D.; Tomasselli, A.G.; Mathis, K.J.; Schnute, M.E.; Woodard, S.S.; Munie, G.; Williams, J.M.; Caspers, N.; Wittwer, A.J.; Malfait, A.M.; Shieh, H.S. Structural and inhibition analysis reveals the mechanism of selectivity of a series of aggrecanase inhibitors (2009), J. Biol. Chem., 284, 24185-24191.
[Steinmeyer 2010] Steinmeyer, J.; Kordelle, J.; Stuerz, H. In vitro inhibition of aggrecanase activity by tetracyclines and proteoglycan loss from osteoarthritic human articular cartilage (2010), J. Orthop. Res., 28, 828-833.
[Tsuzaka 2010] Tsuzaka, K.; Itami, Y.; Takeuchi, T.; Shinozaki, N.; Morishita, T. ADAMTS5 is a biomarker for prediction of response to infliximab in patients with rheumatoid arthritis (2010), J. Rheumatol., 37, 1454-1460.
[Troeberg 2009] Troeberg, L.; Fushimi, K.; Scilabra, S.D.; Nakamura, H.; Dive, V.; Thogersen, I.B.; Enghild, J.J.; Nagase, H. The C-terminal domains of ADAMTS-4 and ADAMTS-5 promote association with N-TIMP-3 (2009), Matrix Biol., 28, 463-469.
[Echtermeyer 2009] Echtermeyer, F.; Bertrand, J.; Dreier, R.; Meinecke, I.; Neugebauer, K.; Fuerst, M.; Lee, Y.J.; Song, Y.W.; Herzog, C.; Theilmeier, G.; Pap, T. Syndecan-4 regulates ADAMTS-5 activation and cartilage breakdown in osteoarthritis (2009), Nat. Med., 15, 1072-1076.
[Durigova 2011a] Durigova, M.; Troeberg, L.; Nagase, H.; Roughley, P.J.; Mort, J.S. Involvement of ADAMTS5 and hyaluronidase in aggrecan degradation and release from OSM-stimulated cartilage (2011), Eur. Cell Mater., 21, 31-45.
[Verma 2011] Verma, P.; Dalal, K. ADAMTS-4 and ADAMTS-5: key enzymes in osteoarthritis (2011), J. Cell. Biochem., 112, 3507-3514.
[Durigova 2011b] Durigova, M.; Nagase, H.; Mort, J.S.; Roughley, P.J. MMPs are less efficient than ADAMTS5 in cleaving aggrecan core protein (2011), Matrix Biol., 30, 145-153.
[Shieh 2011] Shieh, H.S.; Tomasselli, A.G.; Mathis, K.J.; Schnute, M.E.; Woodard, S.S.; Caspers, N.; Williams, J.M.; Kiefer, J.R.; Munie, G.; Wittwer, A.; Malfait, A.M.; Tortorella, M.D. Structure analysis reveals the flexibility of the ADAMTS-5 active site (2011), Protein Sci., 20, 735-744.
[Kumar 2012] Kumar, S.; Sharghi-Namini, S.; Rao, N.; Ge, R. ADAMTS5 functions as an anti-angiogenic and anti-tumorigenic protein independent of its proteoglycanase activity (2012), Am. J. Pathol., 181, 1056-1068.
[Filou 2013] Filou, S.; Stylianou, M.; Triantaphyllidou, I.E.; Papadas, T.; Mastronikolis, N.S.; Goumas, P.D.; Papachristou, D.J.; Ravazoula, P.; Skandalis, S.S.; Vynios, D.H. Expression and distribution of aggrecanases in human larynx: ADAMTS-5/aggrecanase-2 is the main aggrecanase in laryngeal carcinoma (2013), Biochimie, 95, 725-734.
[Atobe 2013] Atobe, M.; Maekawara, N.; Ishiguro, N.; Sogame, S.; Suenaga, Y.; Kawanishi, M.; Suzuki, H.; Jinno, N.; Tanaka, E.; Miyoshi, S. A series of thiazole derivatives bearing thiazolidin-4-one as non-competitive ADAMTS-5 (aggrecanase-2) inhibitors (2013), Bioorg. Med. Chem. Lett., 23, 2106-2110.
[Sogame 2014] Sogame, S.; Suenaga, Y.; Atobe, M.; Kawanishi, M.; Tanaka, E.; Miyoshi, S. Discovery of a benzimidazole series of ADAMTS-5 (aggrecanase-2) inhibitors by scaffold hopping (2014), Eur. J. Med. Chem., 71, 250-258.
[Durham 2014] Durham, T.; Klimkowski, V.; Rito, C.; Marimuthu, J.; Toth, J.; Liu, C.; Durbin, J.; Stout, S.; Adams, L.; Swearingen, C.; Lin, C.; Chambers, M.; Thirunavukkarasu, K.; Wiley, M. Identification of potent and selective hydantoin inhibitors of aggrecanase-1 and aggrecanase-2 that are efficacious in both chemical and surgical models of osteoarthritis (2014), J. Med. Chem., 57, 10476-10485.
[Filomia 2012] Filomia, F.; Saxena, P.; Durante, C.; De Rienzo, F.; Cocchi, M.; Menziani, M. Computational insights into ADAMTS4, ADAMTS5 and MMP13 inhibitor selectivity (2012), Mol. Inform., 31, 421-430.
[Wang 2014] Wang, Z.; Luo, J.; Iwamoto, S.; Chen, Q. Matrilin-2 is proteolytically cleaved by ADAMTS-4 and ADAMTS-5 (2014), Molecules, 19, 8472-8487.
[Aydos 2019] Aydos, O.S.; Yukselten, Y.; Ozkavukcu, S.; Sunguroglu, A.; Aydos, K. ADAMTS1 and ADAMTS5 metalloproteases produced by Sertoli cells a potential diagnostic marker in azoospermia (2019), Syst. Biol. Reprod. Med., 65, 29-38 .